CD200
Organism: Homo sapiens
Identifier: P41217
Protein name: OX-2 membrane glycoprotein

Regulation collected from pathway and interaction resources:
- CD200R1 (Cell surface glycoprotein CD200 receptor 1) acts on CD200 [BioGRID, CellPhoneDB, HINT, HPRD, Lit-BM-17, Wojtowicz2020, connectomeDB2020; PMID 12960329, 21982860, 10981966]
- MXRA5 (Matrix-remodeling-associated protein 5) acts on CD200 [Cellinker, Wojtowicz2020; PMID 32822567]
- PAPLN (Papilin) acts on CD200 [Cellinker, Wojtowicz2020; PMID 32822567]
- CEBPB (CCAAT/enhancer-binding protein beta) induces transcription of CD200 [ExTRI, NTNU.Curated; PMID 15955564, 19386363]
- IRF1 (Interferon regulatory factor 1) induces transcription of CD200 [ExTRI, NTNU.Curated; PMID 19386363]
- STAT1 (Signal transducer and activator of transcription 1-alpha/beta) induces transcription of CD200 [ExTRI, NTNU.Curated, PAZAR, DoRothEA confidence D; PMID 19386363]

Intercellular roles and location: adhesion, cell adhesion, cell surface, cell surface ligand, intracellular, ligand, plasma membrane, plasma membrane transmembrane, receptor, transmembrane